Koduru2022 - Lactobacillus salivarius ATCC 11741 (BioModels MODEL2210190008): Histidine metabolism
Organism: Ligilactobacillus salivarius DSM 20555 = ATCC 11741
1 reaction and 1 gene.

1. N Formimino L glutamate formiminohydrolase (FGLU), EC 3.5.3.8
   N-Formimidoyl-L-glutamate + H2O + H+ → Formamide + L-Glutamate  (cytoplasm)
   Genes: COBRAProtein50